Automatic matches of the figure's words to Homo sapiens gene names (unchecked): APP, PIGR, M6PR, VPS35, VPS29

Caption: The retromer sorting pathway is made up of a coat complex that binds and transports transmembrane receptors between the endosome and the trans-Golgi network (TGN). In yeast, the coat complex, made up of vacuolar protein sorting (VPS) 35, VPS26, VPS29, VPS5, and VPS17, binds and transports VPS10 from the endosome back to the TGN (red arrow). In nonneuronal mammalian cells, the coat complex, made up of VPS35, VPS26, VPS29, VPS5, and VPS17, binds and transports the mannose-6-phosphate (M6PR) and the polymeric immunoglobulin (PIGR) receptors from the cell surface to endosome and from endosome back to the TGN (red arrows). In neurons, the coat complex binds and transports the family of VPS10-containing receptors, including sorLA/LR11. sorLA/LR11 binds the amyloid precursor protein (APP). The exact transport itinerary of the neuronal retromer sorting pathway remains undetermined (?). ER indicates endoplasmic reticulum, NUC, nucleus; and SNX, sorting nexin.
Paper: Retromer Sorting. Scott A. Small. Arch Neurol. ;65(3):323-328. PMC2726781, F1
Pathway figure: Retromer sorting pathway is made up of a coat complex that binds and transports transmembrane receptors between the endosome and the trans-Golgi network (TGN)
